cupric chloride (part 2 of 2)
Homo sapiens, Comparative Toxicogenomics Database, MeSH C029892

- [cupric chloride co-treated with di(2-picolyl)amine-3(bromoacetyl)coumarin] results in decreased cell population proliferation, in Lymphocytes (PMID 29803612)
- [cupric chloride co-treated with [Resveratrol co-treated with ferulic acid co-treated with Phloretin]] results in increased cell population proliferation, in Gingiva, Fibroblasts, Cells, Cultured (PMID 22770624)
- [cupric chloride co-treated with [Resveratrol co-treated with ferulic acid co-treated with tetrahydrocurcumin]] results in increased cell population proliferation, in Gingiva, Fibroblasts, Cells, Cultured (PMID 22770624)
- [cupric chloride co-treated with [tetrahydrocurcumin co-treated with ferulic acid co-treated with Phloretin]] results in increased cell population proliferation, in Gingiva, Fibroblasts, Cells, Cultured (PMID 22770624)
- cupric chloride promotes the reaction [pyrrolidine dithiocarbamic acid results in decreased cell population proliferation], in Lung, Cell Line, Tumor (PMID 25070243)
- cupric chloride results in decreased cell population proliferation, in Tooth, Periodontal Ligament, Cells, Cultured (PMID 22770624)
- [Disulfiram co-treated with cupric chloride] promotes the reaction [Doxorubicin results in decreased cell population proliferation], in HL-60 Cells (PMID 21911303)
- Ethanol inhibits the reaction [[cupric chloride co-treated with di(2-picolyl)amine-3(bromoacetyl)coumarin] results in decreased cell population proliferation], in MCF-7 Cells (PMID 29803612)
- Ethanol inhibits the reaction [[cupric chloride co-treated with di(2-picolyl)amine-3(bromoacetyl)coumarin] results in decreased cell population proliferation], in HCT116 Cells (PMID 29803612)
- Ethanol inhibits the reaction [[cupric chloride co-treated with di(2-picolyl)amine-3(bromoacetyl)coumarin] results in decreased cell population proliferation], in Lymphocytes (PMID 29803612)
- Mannitol inhibits the reaction [[cupric chloride co-treated with di(2-picolyl)amine-3(bromoacetyl)coumarin] results in decreased cell population proliferation], in MCF-7 Cells (PMID 29803612)
- Mannitol inhibits the reaction [[cupric chloride co-treated with di(2-picolyl)amine-3(bromoacetyl)coumarin] results in decreased cell population proliferation], in HCT116 Cells (PMID 29803612)
- Mannitol inhibits the reaction [[cupric chloride co-treated with di(2-picolyl)amine-3(bromoacetyl)coumarin] results in decreased cell population proliferation], in Lymphocytes (PMID 29803612)
- neocuproine inhibits the reaction [[cupric chloride co-treated with di(2-picolyl)amine-3(bromoacetyl)coumarin] results in decreased cell population proliferation], in MCF-7 Cells (PMID 29803612)
- neocuproine inhibits the reaction [[cupric chloride co-treated with di(2-picolyl)amine-3(bromoacetyl)coumarin] results in decreased cell population proliferation], in HCT116 Cells (PMID 29803612)
- neocuproine inhibits the reaction [[cupric chloride co-treated with di(2-picolyl)amine-3(bromoacetyl)coumarin] results in decreased cell population proliferation], in Lymphocytes (PMID 29803612)
- [Phloretin co-treated with ferulic acid co-treated with Resveratrol] inhibits the reaction [cupric chloride results in decreased cell population proliferation], in Tooth, Periodontal Ligament, Cells, Cultured (PMID 22770624)
- [Phloretin co-treated with ferulic acid co-treated with tetrahydrocurcumin] inhibits the reaction [cupric chloride results in decreased cell population proliferation], in Tooth, Periodontal Ligament, Cells, Cultured (PMID 22770624)
- [prolinedithiocarbamate analog co-treated with cupric chloride] results in decreased cell population proliferation, in Breast, Cell Line, Tumor (PMID 21035945)
- [Resveratrol co-treated with ferulic acid co-treated with tetrahydrocurcumin] inhibits the reaction [cupric chloride results in decreased cell population proliferation], in Tooth, Periodontal Ligament, Cells, Cultured (PMID 22770624)
- Thiourea inhibits the reaction [[cupric chloride co-treated with di(2-picolyl)amine-3(bromoacetyl)coumarin] results in decreased cell population proliferation], in MCF-7 Cells (PMID 29803612)
- Thiourea inhibits the reaction [[cupric chloride co-treated with di(2-picolyl)amine-3(bromoacetyl)coumarin] results in decreased cell population proliferation], in HCT116 Cells (PMID 29803612)
- Thiourea inhibits the reaction [[cupric chloride co-treated with di(2-picolyl)amine-3(bromoacetyl)coumarin] results in decreased cell population proliferation], in Lymphocytes (PMID 29803612)
- Carnosine inhibits the reaction [cupric chloride results in decreased cell redox homeostasis], in Erythrocytes (PMID 32745495)
- Carnosine inhibits the reaction [[cupric chloride results in decreased cell redox homeostasis] which results in decreased abundance of Sulfhydryl Compounds], in Erythrocytes (PMID 32745495)
- Carnosine inhibits the reaction [[cupric chloride results in decreased cell redox homeostasis] which results in decreased electron transport chain], in Erythrocytes, Cell Membrane (PMID 32745495)
- Carnosine inhibits the reaction [[cupric chloride results in decreased cell redox homeostasis] which results in decreased reduction of Copper], in Erythrocytes (PMID 32745495)
- Carnosine inhibits the reaction [[cupric chloride results in decreased cell redox homeostasis] which results in decreased reduction of Ferric Compounds], in Erythrocytes (PMID 32745495)
- cupric chloride results in decreased cell redox homeostasis, in Erythrocytes (PMID 32745495)
- [cupric chloride results in decreased cell redox homeostasis] which results in decreased abundance of Sulfhydryl Compounds, in Erythrocytes (PMID 32745495)
- [cupric chloride results in decreased cell redox homeostasis] which results in decreased electron transport chain, in Erythrocytes, Cell Membrane (PMID 32745495)
- [cupric chloride results in decreased cell redox homeostasis] which results in decreased reduction of Copper, in Erythrocytes (PMID 32745495)
- [cupric chloride results in decreased cell redox homeostasis] which results in decreased reduction of Ferric Compounds, in Erythrocytes (PMID 32745495)
- cupric chloride affects cellular copper ion homeostasis, in HT29 Cells (PMID 39306268)
- cupric chloride affects cellular copper ion homeostasis, in Colon, Cell Line, Tumor (PMID 39306268)
- [cupric chloride affects cellular copper ion homeostasis] which results in increased abundance of Copper, in HT29 Cells (PMID 39306268)
- [cupric chloride affects cellular copper ion homeostasis] which results in increased abundance of Copper, in Colon, Cell Line, Tumor (PMID 39306268)
- [elesclomol co-treated with cupric chloride] affects cellular copper ion homeostasis, in HT29 Cells (PMID 39306268)
- [elesclomol co-treated with cupric chloride] affects cellular copper ion homeostasis, in Colon, Cell Line, Tumor (PMID 39306268)
- [[elesclomol co-treated with cupric chloride] affects cellular copper ion homeostasis] which results in increased abundance of Copper, in HT29 Cells (PMID 39306268)
- [[elesclomol co-treated with cupric chloride] affects cellular copper ion homeostasis] which results in increased abundance of Copper, in Colon, Cell Line, Tumor (PMID 39306268)
- [cupric chloride results in increased abundance of Copper] which results in decreased cellular metabolic process, in Hep G2 Cells (PMID 32278528)
- [elesclomol co-treated with cupric chloride] results in decreased cellular metabolic process, in HT29 Cells (PMID 39306268)
- [elesclomol co-treated with cupric chloride] results in decreased cellular metabolic process, in Colon, Cell Line, Tumor (PMID 39306268)
- Carnosine inhibits the reaction [cupric chloride results in increased cellular response to DNA damage stimulus], in Lymphocytes (PMID 32745495)
- CAT protein inhibits the reaction [[cupric chloride co-treated with di(2-picolyl)amine-3(bromoacetyl)coumarin] results in increased cellular response to DNA damage stimulus], in Lymphocytes (PMID 29803612)
- [cupric chloride co-treated with di(2-picolyl)amine-3(bromoacetyl)coumarin] results in increased cellular response to DNA damage stimulus, in Lymphocytes (PMID 29803612)
- cupric chloride results in increased cellular response to DNA damage stimulus, in Lymphocytes (PMID 32745495)
- Ethanol inhibits the reaction [[cupric chloride co-treated with di(2-picolyl)amine-3(bromoacetyl)coumarin] results in increased cellular response to DNA damage stimulus], in Lymphocytes (PMID 29803612)
- Mannitol inhibits the reaction [[cupric chloride co-treated with di(2-picolyl)amine-3(bromoacetyl)coumarin] results in increased cellular response to DNA damage stimulus], in Lymphocytes (PMID 29803612)
- neocuproine inhibits the reaction [[cupric chloride co-treated with di(2-picolyl)amine-3(bromoacetyl)coumarin] results in increased cellular response to DNA damage stimulus], in Lymphocytes (PMID 29803612)
- Thiourea inhibits the reaction [[cupric chloride co-treated with di(2-picolyl)amine-3(bromoacetyl)coumarin] results in increased cellular response to DNA damage stimulus], in Lymphocytes (PMID 29803612)
- cupric chloride results in increased copper ion import across plasma membrane, in Hep G2 Cells (PMID 24343273)
- Carnosine inhibits the reaction [[cupric chloride results in increased negative regulation of NAD(P)H oxidase activity] which results in decreased cytochrome-b5 reductase activity, acting on NADH], in Erythrocytes (PMID 32745495)
- [cupric chloride results in increased negative regulation of NAD(P)H oxidase activity] which results in decreased cytochrome-b5 reductase activity, acting on NADH, in Erythrocytes (PMID 32745495)
- Carnosine inhibits the reaction [[cupric chloride results in increased negative regulation of oxidoreductase activity] which results in decreased D-lactate dehydrogenase activity], in Erythrocytes (PMID 32745495)
- [cupric chloride results in increased negative regulation of oxidoreductase activity] which results in decreased D-lactate dehydrogenase activity, in Erythrocytes (PMID 32745495)
- Carnosine inhibits the reaction [cupric chloride results in increased glutathione metabolic process], in Erythrocytes (PMID 32745495)
- Carnosine inhibits the reaction [[cupric chloride results in increased glutathione metabolic process] which results in decreased abundance of Glutathione], in Erythrocytes (PMID 32745495)
- Carnosine inhibits the reaction [[cupric chloride results in increased glutathione metabolic process] which results in increased abundance of Glutathione Disulfide], in Erythrocytes (PMID 32745495)
- cupric chloride results in increased glutathione metabolic process, in Erythrocytes (PMID 32745495)
- [cupric chloride results in increased glutathione metabolic process] which results in decreased abundance of Glutathione, in Erythrocytes (PMID 32745495)
- [cupric chloride results in increased glutathione metabolic process] which results in increased abundance of Glutathione Disulfide, in Erythrocytes (PMID 32745495)
- Carnosine inhibits the reaction [cupric chloride results in increased hemoglobin metabolic process], in Erythrocytes (PMID 32745495)
- Carnosine inhibits the reaction [[cupric chloride results in increased hemoglobin metabolic process] which results in increased oxidation of Heme], in Erythrocytes (PMID 32745495)
- cupric chloride results in increased hemoglobin metabolic process, in Erythrocytes (PMID 32745495)
- [cupric chloride results in increased hemoglobin metabolic process] which results in increased oxidation of Heme, in Erythrocytes (PMID 32745495)
- Bilirubin promotes the reaction [cupric chloride results in increased lipid catabolic process], in Erythrocytes (PMID 29079291)
- CAT protein inhibits the reaction [[cupric chloride co-treated with di(2-picolyl)amine-3(bromoacetyl)coumarin] results in increased lipid catabolic process], in Lymphocytes (PMID 29803612)
- [cupric chloride co-treated with di(2-picolyl)amine-3(bromoacetyl)coumarin] results in increased lipid catabolic process, in Lymphocytes (PMID 29803612)
- cupric chloride promotes the reaction [Bilirubin results in increased lipid catabolic process], in Erythrocytes (PMID 29079291)
- cupric chloride results in increased lipid catabolic process, in Erythrocytes (PMID 29079291)
- Ethanol inhibits the reaction [[cupric chloride co-treated with di(2-picolyl)amine-3(bromoacetyl)coumarin] results in increased lipid catabolic process], in Lymphocytes (PMID 29803612)
- Mannitol inhibits the reaction [[cupric chloride co-treated with di(2-picolyl)amine-3(bromoacetyl)coumarin] results in increased lipid catabolic process], in Lymphocytes (PMID 29803612)
- neocuproine inhibits the reaction [[cupric chloride co-treated with di(2-picolyl)amine-3(bromoacetyl)coumarin] results in increased lipid catabolic process], in Lymphocytes (PMID 29803612)
- Penicillamine inhibits the reaction [Bilirubin promotes the reaction [cupric chloride results in increased lipid catabolic process]], in Erythrocytes (PMID 29079291)
- Penicillamine inhibits the reaction [cupric chloride promotes the reaction [Bilirubin results in increased lipid catabolic process]], in Erythrocytes (PMID 29079291)
- Thiourea inhibits the reaction [[cupric chloride co-treated with di(2-picolyl)amine-3(bromoacetyl)coumarin] results in increased lipid catabolic process], in Lymphocytes (PMID 29803612)
- Carnosine inhibits the reaction [cupric chloride results in increased lipid oxidation], in Erythrocytes (PMID 32745495)
- Carnosine inhibits the reaction [[cupric chloride results in increased lipid oxidation] which results in increased abundance of Lipid Peroxides], in Erythrocytes (PMID 32745495)
- Carnosine inhibits the reaction [[cupric chloride results in increased lipid oxidation] which results in increased abundance of Thiobarbituric Acid Reactive Substances], in Erythrocytes (PMID 32745495)
- cupric chloride results in increased lipid oxidation, in Erythrocytes (PMID 32745495)
- [cupric chloride results in increased lipid oxidation] which results in increased abundance of Lipid Peroxides, in Erythrocytes (PMID 32745495)
- [cupric chloride results in increased lipid oxidation] which results in increased abundance of Thiobarbituric Acid Reactive Substances, in Erythrocytes (PMID 32745495)
- Carnosine inhibits the reaction [[cupric chloride results in increased negative regulation of oxidoreductase activity] which results in decreased monodehydroascorbate reductase (NADH) activity], in Erythrocytes (PMID 32745495)
- [cupric chloride results in increased negative regulation of oxidoreductase activity] which results in decreased monodehydroascorbate reductase (NADH) activity, in Erythrocytes (PMID 32745495)
- cupric chloride results in increased negative regulation of cellular respiration, in Bronchi, Epithelial Cells, Cell Line, Transformed (PMID 33320250)
- cupric chloride results in increased negative regulation of cellular respiration, in Lung, Fibroblasts, Cells, Cultured (PMID 33320250)
- Carnosine inhibits the reaction [cupric chloride results in increased negative regulation of glutathione peroxidase activity], in Erythrocytes (PMID 32745495)
- cupric chloride results in increased negative regulation of glutathione peroxidase activity, in Erythrocytes (PMID 32745495)
- Carnosine inhibits the reaction [cupric chloride results in increased negative regulation of hexokinase activity], in Erythrocytes (PMID 32745495)
- cupric chloride results in increased negative regulation of hexokinase activity, in Erythrocytes (PMID 32745495)
- Carnosine inhibits the reaction [cupric chloride results in increased negative regulation of NAD(P)H oxidase activity], in Erythrocytes (PMID 32745495)
- cupric chloride results in increased negative regulation of NAD(P)H oxidase activity, in Erythrocytes (PMID 32745495)
- Carnosine inhibits the reaction [cupric chloride results in increased negative regulation of oxidoreductase activity], in Erythrocytes (PMID 32745495)
- Carnosine inhibits the reaction [[cupric chloride results in increased negative regulation of oxidoreductase activity] which results in decreased thioredoxin-disulfide reductase activity], in Erythrocytes (PMID 32745495)
- cupric chloride results in increased negative regulation of oxidoreductase activity, in Erythrocytes (PMID 32745495)
- [cupric chloride results in increased negative regulation of oxidoreductase activity] which results in decreased thioredoxin-disulfide reductase activity, in Erythrocytes (PMID 32745495)
- Carnosine inhibits the reaction [cupric chloride results in increased negative regulation of phosphatase activity], in Erythrocytes (PMID 32745495)
- cupric chloride results in increased negative regulation of phosphatase activity, in Erythrocytes (PMID 32745495)
- Carnosine inhibits the reaction [cupric chloride results in increased negative regulation of P-type sodium:potassium-exchanging transporter activity], in Erythrocytes (PMID 32745495)
- cupric chloride results in increased negative regulation of P-type sodium:potassium-exchanging transporter activity, in Erythrocytes (PMID 32745495)
- CAT protein inhibits the reaction [[cupric chloride co-treated with di(2-picolyl)amine-3(bromoacetyl)coumarin] affects plasma membrane organization], in Lymphocytes (PMID 29803612)
- [cupric chloride co-treated with di(2-picolyl)amine-3(bromoacetyl)coumarin] affects plasma membrane organization, in Lymphocytes (PMID 29803612)
- Ethanol inhibits the reaction [[cupric chloride co-treated with di(2-picolyl)amine-3(bromoacetyl)coumarin] affects plasma membrane organization], in Lymphocytes (PMID 29803612)
- Mannitol inhibits the reaction [[cupric chloride co-treated with di(2-picolyl)amine-3(bromoacetyl)coumarin] affects plasma membrane organization], in Lymphocytes (PMID 29803612)
- neocuproine inhibits the reaction [[cupric chloride co-treated with di(2-picolyl)amine-3(bromoacetyl)coumarin] affects plasma membrane organization], in Lymphocytes (PMID 29803612)
- Thiourea inhibits the reaction [[cupric chloride co-treated with di(2-picolyl)amine-3(bromoacetyl)coumarin] affects plasma membrane organization], in Lymphocytes (PMID 29803612)
- Acetylcysteine inhibits the reaction [[obatoclax analog co-treated with cupric chloride] results in increased positive regulation of cell death], in Hepatocytes, Cell Line, Tumor (PMID 25598309)
- Acetylcysteine inhibits the reaction [[obatoclax co-treated with cupric chloride] results in increased positive regulation of cell death], in Hepatocytes, Cell Line, Tumor (PMID 25598309)
- cupric chloride results in increased positive regulation of cell death, in Hep G2 Cells (PMID 24343273)
- [obatoclax analog co-treated with cupric chloride] results in increased positive regulation of cell death, in Hepatocytes, Cell Line, Tumor (PMID 25598309)
- [obatoclax co-treated with cupric chloride] results in increased positive regulation of cell death, in Hepatocytes, Cell Line, Tumor (PMID 25598309)
- ATOX1 protein promotes the reaction [cupric chloride results in increased positive regulation of cell population proliferation], in Lung, Cell Line, Tumor (PMID 23624903)
- cupric chloride results in increased positive regulation of cell population proliferation, in Lung, Cell Line, Tumor (PMID 23624903)
- Carnosine inhibits the reaction [cupric chloride results in increased positive regulation of hydrolase activity], in Erythrocytes (PMID 32745495)
- cupric chloride results in increased positive regulation of hydrolase activity, in Erythrocytes (PMID 32745495)
- [4-(N-methyl-N-nitrosamino)-1-(3-pyridyl)-1-butanone metabolite co-treated with cupric chloride co-treated with NADP] results in increased positive regulation of reactive oxygen species biosynthetic process, in Lung, Microsomes (PMID 32672941)
- [[4-(N-methyl-N-nitrosamino)-1-(3-pyridyl)-1-butanone metabolite co-treated with cupric chloride co-treated with NADP] results in increased positive regulation of reactive oxygen species biosynthetic process] which results in increased abundance of Hydrogen Peroxide, in Lung, Microsomes (PMID 32672941)
- [[4-(N-methyl-N-nitrosamino)-1-(3-pyridyl)-1-butanone metabolite co-treated with cupric chloride co-treated with NADP] results in increased positive regulation of reactive oxygen species biosynthetic process] which results in increased abundance of Hydroxyl Radical, in Lung, Microsomes (PMID 32672941)
- [[4-(N-methyl-N-nitrosamino)-1-(3-pyridyl)-1-butanone metabolite co-treated with cupric chloride co-treated with NADP] results in increased positive regulation of reactive oxygen species biosynthetic process] which results in increased abundance of Singlet Oxygen, in Lung, Microsomes (PMID 32672941)
- Carnosine inhibits the reaction [cupric chloride results in increased positive regulation of reactive oxygen species biosynthetic process], in Erythrocytes (PMID 32745495)
- Carnosine inhibits the reaction [[cupric chloride results in increased positive regulation of reactive oxygen species biosynthetic process] which results in increased abundance of Hydrogen Peroxide], in Erythrocytes (PMID 32745495)
- Carnosine inhibits the reaction [[cupric chloride results in increased positive regulation of reactive oxygen species biosynthetic process] which results in increased abundance of Superoxides], in Erythrocytes (PMID 32745495)
- cupric chloride results in increased positive regulation of reactive oxygen species biosynthetic process, in Erythrocytes (PMID 32745495)
- [cupric chloride results in increased positive regulation of reactive oxygen species biosynthetic process] which results in increased abundance of Hydrogen Peroxide, in Erythrocytes (PMID 32745495)
- [cupric chloride results in increased positive regulation of reactive oxygen species biosynthetic process] which results in increased abundance of Superoxides, in Erythrocytes (PMID 32745495)
- [N'-nitrosonornicotine metabolite co-treated with cupric chloride co-treated with NADP] results in increased positive regulation of reactive oxygen species biosynthetic process, in Lung, Microsomes (PMID 32672941)
- [[N'-nitrosonornicotine metabolite co-treated with cupric chloride co-treated with NADP] results in increased positive regulation of reactive oxygen species biosynthetic process] which results in increased abundance of Hydrogen Peroxide, in Lung, Microsomes (PMID 32672941)
- [[N'-nitrosonornicotine metabolite co-treated with cupric chloride co-treated with NADP] results in increased positive regulation of reactive oxygen species biosynthetic process] which results in increased abundance of Hydroxyl Radical, in Lung, Microsomes (PMID 32672941)
- [[N'-nitrosonornicotine metabolite co-treated with cupric chloride co-treated with NADP] results in increased positive regulation of reactive oxygen species biosynthetic process] which results in increased abundance of Singlet Oxygen, in Lung, Microsomes (PMID 32672941)
- Carnosine inhibits the reaction [cupric chloride results in increased protein oxidation], in Erythrocytes (PMID 32745495)
- Carnosine inhibits the reaction [[cupric chloride results in increased protein oxidation] which results in decreased abundance of Amines], in Erythrocytes (PMID 32745495)
- CAT protein inhibits the reaction [[cupric chloride co-treated with di(2-picolyl)amine-3(bromoacetyl)coumarin] results in increased protein oxidation], in Lymphocytes (PMID 29803612)
- [cupric chloride co-treated with di(2-picolyl)amine-3(bromoacetyl)coumarin] results in increased protein oxidation, in Lymphocytes (PMID 29803612)
- cupric chloride results in increased protein oxidation, in Erythrocytes (PMID 32745495)
- [cupric chloride results in increased protein oxidation] which results in decreased abundance of Amines, in Erythrocytes (PMID 32745495)
- Ethanol inhibits the reaction [[cupric chloride co-treated with di(2-picolyl)amine-3(bromoacetyl)coumarin] results in increased protein oxidation], in Lymphocytes (PMID 29803612)
- Mannitol inhibits the reaction [[cupric chloride co-treated with di(2-picolyl)amine-3(bromoacetyl)coumarin] results in increased protein oxidation], in Lymphocytes (PMID 29803612)
- neocuproine inhibits the reaction [[cupric chloride co-treated with di(2-picolyl)amine-3(bromoacetyl)coumarin] results in increased protein oxidation], in Lymphocytes (PMID 29803612)
- Thiourea inhibits the reaction [[cupric chloride co-treated with di(2-picolyl)amine-3(bromoacetyl)coumarin] results in increased protein oxidation], in Lymphocytes (PMID 29803612)
- Carnosine inhibits the reaction [cupric chloride results in increased reactive nitrogen species metabolic process], in Erythrocytes (PMID 32745495)
- Carnosine inhibits the reaction [[cupric chloride results in increased reactive nitrogen species metabolic process] which results in increased abundance of Nitric Oxide], in Erythrocytes (PMID 32745495)
- Carnosine inhibits the reaction [[cupric chloride results in increased reactive nitrogen species metabolic process] which results in increased abundance of Peroxynitrous Acid], in Erythrocytes (PMID 32745495)
- cupric chloride results in increased reactive nitrogen species metabolic process, in Erythrocytes (PMID 32745495)
- [cupric chloride results in increased reactive nitrogen species metabolic process] which results in increased abundance of Nitric Oxide, in Erythrocytes (PMID 32745495)
- [cupric chloride results in increased reactive nitrogen species metabolic process] which results in increased abundance of Peroxynitrous Acid, in Erythrocytes (PMID 32745495)
- CAT protein inhibits the reaction [[cupric chloride co-treated with di(2-picolyl)amine-3(bromoacetyl)coumarin] results in increased reactive oxygen species biosynthetic process], in Lymphocytes (PMID 29803612)
- [cupric chloride co-treated with di(2-picolyl)amine-3(bromoacetyl)coumarin] results in increased reactive oxygen species biosynthetic process, in Lymphocytes (PMID 29803612)
- cupric chloride results in increased reactive oxygen species biosynthetic process, in Gingiva, Fibroblasts, Cells, Cultured (PMID 22770624)
- cupric chloride results in increased reactive oxygen species biosynthetic process, in Tooth, Periodontal Ligament, Cells, Cultured (PMID 22770624)
- neocuproine inhibits the reaction [[cupric chloride co-treated with di(2-picolyl)amine-3(bromoacetyl)coumarin] results in increased reactive oxygen species biosynthetic process], in Lymphocytes (PMID 29803612)
- [Resveratrol co-treated with ferulic acid co-treated with Phloretin] inhibits the reaction [cupric chloride results in increased reactive oxygen species biosynthetic process], in Gingiva, Fibroblasts, Cells, Cultured (PMID 22770624)
- [Resveratrol co-treated with ferulic acid co-treated with tetrahydrocurcumin] inhibits the reaction [cupric chloride results in increased reactive oxygen species biosynthetic process], in Gingiva, Fibroblasts, Cells, Cultured (PMID 22770624)
- [Resveratrol co-treated with ferulic acid co-treated with tetrahydrocurcumin] inhibits the reaction [cupric chloride results in increased reactive oxygen species biosynthetic process], in Tooth, Periodontal Ligament, Cells, Cultured (PMID 22770624)
- Carnosine inhibits the reaction [cupric chloride results in decreased regulation of cell shape], in Erythrocytes (PMID 32745495)
- cupric chloride results in decreased regulation of cell shape, in Erythrocytes (PMID 32745495)
- CAT protein inhibits the reaction [[cupric chloride co-treated with di(2-picolyl)amine-3(bromoacetyl)coumarin] affects regulation of mitochondrial membrane potential], in Lymphocytes (PMID 29803612)
- [cupric chloride co-treated with di(2-picolyl)amine-3(bromoacetyl)coumarin] affects regulation of mitochondrial membrane potential, in Lymphocytes (PMID 29803612)
- Ethanol inhibits the reaction [[cupric chloride co-treated with di(2-picolyl)amine-3(bromoacetyl)coumarin] affects regulation of mitochondrial membrane potential], in Lymphocytes (PMID 29803612)
- Mannitol inhibits the reaction [[cupric chloride co-treated with di(2-picolyl)amine-3(bromoacetyl)coumarin] affects regulation of mitochondrial membrane potential], in Lymphocytes (PMID 29803612)
- neocuproine inhibits the reaction [[cupric chloride co-treated with di(2-picolyl)amine-3(bromoacetyl)coumarin] affects regulation of mitochondrial membrane potential], in Lymphocytes (PMID 29803612)
- Thiourea inhibits the reaction [[cupric chloride co-treated with di(2-picolyl)amine-3(bromoacetyl)coumarin] affects regulation of mitochondrial membrane potential], in Lymphocytes (PMID 29803612)
- cupric chloride inhibits the reaction [Paraquat results in increased stress granule assembly], in Bone Marrow, Cell Line, Tumor (PMID 22879928)
- neocuproine inhibits the reaction [[cupric chloride co-treated with di(2-picolyl)amine-3(bromoacetyl)coumarin] results in increased superoxide anion generation], in Lymphocytes (PMID 29803612)
- [cupric chloride co-treated with di(2-picolyl)amine-3(bromoacetyl)coumarin] results in increased superoxide dismutase activity, in Lymphocytes (PMID 29803612)
- cupric chloride results in increased tube formation, in Human Umbilical Vein Endothelial Cells (PMID 25044713)
